L-histidine biosynthesis in Bacillus anthracis

Class: Amino-acid biosynthesis

Sub-pathway: L-histidine from 5-phospho-alpha-D-ribose 1-diphosphate
Step 1 of 9: ATP phosphoribosyltransferase, gene hisG (BA_1425), UniProt Q81T63, EC 2.4.2.17
  1-(5-phospho-beta-D-ribosyl)-ATP + diphosphate = 5-phospho-alpha-D-ribose 1-diphosphate + ATP [RHEA:18473]
  Location: Cytoplasm
  Evidence for the pathway: by sequence model
Step 1 of 9: ATP phosphoribosyltransferase regulatory subunit, gene hisZ (BA_1424), UniProt Q81T64
  Location: Cytoplasm
  Function: Required for the first step of histidine biosynthesis. May allow the feedback regulation of ATP phosphoribosyltransferase activity by histidine.
  Evidence for the pathway: by sequence model
Step 2 of 9: Phosphoribosyl-ATP pyrophosphatase, gene hisE (BA_1431.2), UniProt P60534, EC 3.6.1.31
  1-(5-phospho-beta-D-ribosyl)-ATP + H2O = 1-(5-phospho-beta-D-ribosyl)-5'-AMP + diphosphate + H(+) [RHEA:22828]
  Location: Cytoplasm
  Evidence for the pathway: by sequence model
Step 3 of 9: Phosphoribosyl-AMP cyclohydrolase, gene hisI (BA_1431.1), UniProt P60540, EC 3.5.4.19
  1-(5-phospho-beta-D-ribosyl)-5'-AMP + H2O = 1-(5-phospho-beta-D-ribosyl)-5-[(5-phospho-beta-D-ribosylamino)methylideneamino]imidazole-4-carboxamide [RHEA:20049]
  Cofactors: Mg(2+), Zn(2+)
  Location: Cytoplasm
  Function: Catalyzes the hydrolysis of the adenine ring of phosphoribosyl-AMP.
  Evidence for the pathway: by sequence model
Step 4 of 9: 1-(5-phosphoribosyl)-5-[(5-phosphoribosylamino)methylideneamino] imidazole-4-carboxamide isomerase, gene hisA (BA_1429), UniProt Q81T59, EC 5.3.1.16
  1-(5-phospho-beta-D-ribosyl)-5-[(5-phospho-beta-D-ribosylamino)methylideneamino]imidazole-4-carboxamide = 5-[(5-phospho-1-deoxy-D-ribulos-1-ylimino)methylamino]-1-(5-phospho-beta-D-ribosyl)imidazole-4-carboxamide [RHEA:15469]
  Location: Cytoplasm
  Evidence for the pathway: by sequence model
Step 5 of 9: Imidazole glycerol phosphate synthase subunit HisF, gene hisF (BA_1430), UniProt Q81T58, EC 4.3.2.10
  5-[(5-phospho-1-deoxy-D-ribulos-1-ylimino)methylamino]-1-(5-phospho-beta-D-ribosyl)imidazole-4-carboxamide + L-glutamine = D-erythro-1-(imidazol-4-yl)glycerol 3-phosphate + 5-amino-1-(5-phospho-beta-D-ribosyl)imidazole-4-carboxamide + L-glutamate + H(+) [RHEA:24793]
  Location: Cytoplasm
  Function: IGPS catalyzes the conversion of PRFAR and glutamine to IGP, AICAR and glutamate. The HisF subunit catalyzes the cyclization activity that produces IGP and AICAR from PRFAR using the ammonia provided by the HisH subunit.
  Evidence for the pathway: by sequence model
Step 5 of 9: Imidazole glycerol phosphate synthase subunit HisH, gene hisH (BA_1428), UniProt Q81T60, EC 4.3.2.10, 3.5.1.2
  5-[(5-phospho-1-deoxy-D-ribulos-1-ylimino)methylamino]-1-(5-phospho-beta-D-ribosyl)imidazole-4-carboxamide + L-glutamine = D-erythro-1-(imidazol-4-yl)glycerol 3-phosphate + 5-amino-1-(5-phospho-beta-D-ribosyl)imidazole-4-carboxamide + L-glutamate + H(+) [RHEA:24793]
  L-glutamine + H2O = L-glutamate + NH4(+) [RHEA:15889]
  Location: Cytoplasm
  Function: IGPS catalyzes the conversion of PRFAR and glutamine to IGP, AICAR and glutamate. The HisH subunit catalyzes the hydrolysis of glutamine to glutamate and ammonia as part of the synthesis of IGP and AICAR. The resulting ammonia molecule is channeled to the active site of HisF.
  Evidence for the pathway: by sequence model
Step 6 of 9: Imidazoleglycerol-phosphate dehydratase, gene hisB (BA_1427), UniProt Q81T61, EC 4.2.1.19
  D-erythro-1-(imidazol-4-yl)glycerol 3-phosphate = 3-(imidazol-4-yl)-2-oxopropyl phosphate + H2O [RHEA:11040]
  Location: Cytoplasm
  Evidence for the pathway: by sequence model
Step 7 of 9: Histidinol-phosphate aminotransferase 1, gene hisC1 (BA_1539), UniProt Q81SV5, EC 2.6.1.9
  L-histidinol phosphate + 2-oxoglutarate = 3-(imidazol-4-yl)-2-oxopropyl phosphate + L-glutamate [RHEA:23744]
  Cofactors: pyridoxal 5'-phosphate
Step 7 of 9: Histidinol-phosphate aminotransferase 2, gene hisC2 (BA_2955), UniProt Q81P62, EC 2.6.1.9
  L-histidinol phosphate + 2-oxoglutarate = 3-(imidazol-4-yl)-2-oxopropyl phosphate + L-glutamate [RHEA:23744]
  Cofactors: pyridoxal 5'-phosphate
Step 9 of 9: Histidinol dehydrogenase, gene hisD (BA_1426), UniProt Q81T62, EC 1.1.1.23
  L-histidinol + 2 NAD(+) + H2O = L-histidine + 2 NADH + 3 H(+) [RHEA:20641]
  Cofactors: Zn(2+)
  Function: Catalyzes the sequential NAD-dependent oxidations of L-histidinol to L-histidinaldehyde and then to L-histidine.
  Evidence for the pathway: by sequence model
